Pathway: L-arginine degradation via ADI pathway
Organism: Streptococcus suis (strain 98HAH33)

Class: Amino-acid degradation

Sub-pathway: carbamoyl phosphate from L-arginine
Step 2 of 2: Ornithine carbamoyltransferase, gene arcB (SSU98_0625), UniProt A4W094, EC 2.1.3.3
  carbamoyl phosphate + L-ornithine = L-citrulline + phosphate + H(+) [RHEA:19513]
  Location: Cytoplasm
  Function: Reversibly catalyzes the transfer of the carbamoyl group from carbamoyl phosphate (CP) to the N(epsilon) atom of ornithine (ORN) to produce L-citrulline.
  Evidence for the pathway: by sequence model
